Ortholog: Friunavirus nucleotidyltransferase
KEGG ortholog K27733

## Functional classification
* KEGG Orthology (KO) > Not Included in Pathway or Brite > Unclassified: genetic information processing > Viral proteins
